Reaction: 4-Bromophenylglyoxal + H(+) + NADPH = 4-Bromobenzoyl methanol + NADP(+)
Mass and charge balanced.
Compounds:
- 4-Bromophenylglyoxal (MNXM164290; sabiorkM:25851), C8H5BrO2, charge 0, SMILES O=CC(=O)C1=CC=C(Br)C=C1
- H(+) (MNXM1; mnx:PROTON), H, charge 1, SMILES [H+]
- NADPH (MNXM738702; chebi:57783), C21H26N7O17P3, charge -4, SMILES NC(=O)C1=CN([C@@H]2O[C@H](COP(=O)([O-])OP(=O)([O-])OC[C@H]3O[C@@H](N4C=NC5=C4N=CN=C5N)[C@H](OP(=O)([O-])[O-])[C@@H]3O)[C@@H](O)[C@H]2O)C=CC1
- 4-Bromobenzoyl methanol (MNXM166323; sabiorkM:25835), C8H7BrO2, charge 0, SMILES O=C(CO)C1=CC=C(Br)C=C1
- NADP(+) (MNXM5; chebi:58349), C21H25N7O17P3, charge -3, SMILES NC(=O)C1=CC=C[N+]([C@@H]2O[C@H](COP(=O)([O-])OP(=O)([O-])OC[C@H]3O[C@@H](N4C=NC5=C4N=CN=C5N)[C@H](OP(=O)([O-])[O-])[C@@H]3O)[C@@H](O)[C@H]2O)=C1

The same reaction in each source database:
- SABIO-RK: H+ + NADPH + 4-Bromophenylglyoxal = NADP+ + 4-Bromobenzoyl methanol

Names: aldose reductase
EC numbers: 1.1.1.21 (aldose reductase)
Source identifiers: SABIO-RK 10808
MetaNetX MNXR130060
